enabled by greb1 Drer
GO-CAM causal activity model. Organism: Danio rerio.

Activities:
1. activity of greb1 [mutant phenotype: PMID 31988092]
   is causally upstream of or within somite development [mutant phenotype: PMID 31988092]

Gene products: greb1